Pathway figure: Secondary metabolites in invasive weeds, for the synthesis of isopentenyl diphosphate (IPP), dimethylallyl diphosphate (DMAPP), methylerythritol phosphate (MEP), and mevalonate (MVA) pathways responsible
Paper: Understanding the Influence of Secondary Metabolites in Plant Invasion Strategies: A Comprehensive Review. Rasheed Akbar, et al. Plants (Basel). 2024 Nov;13(22). PMC11597624, F1
Candidate Homo sapiens genes, from OCR of the figure and alias matching: MVP, MVD, KLHL27

Caption: Secondary metabolites in invasive weeds, for the synthesis of isopentenyl diphosphate (IPP), dimethylallyl diphosphate (DMAPP), methylerythritol phosphate (MEP), and mevalonate (MVA) pathways responsible. Acetoacetyl-CoA, 3-hydroxy-3-methylglutaryl-CoA (HMG-CoA), acetyl-CoA, acetoacetyl-CoA, acetyl-CoA, MVA, 5-phosphomevalonate (MVP), and 5-diphosphomevalonate (MVPP) are the intermediaries of the MVA pathway. Acetyl-CoA acetyltransferase (AACT), 3-hydroxy-3-methylglutaryl-CoA synthase (HMGS), mevalonate kinase (MK), 3-hydroxy-3-methyl-glutaryl-CoA reductase (HMGR), phosphomevalonate kinase (PMK), diphosphomevalonate decarboxylase (MVD), and isopentenyl diphosphate isomerase (IDI) are the enzymes involved in the MVA pathway. Relatively to the MEP pathway, its intermediaries are D-glyceraldehyde 3-phosphate (G3P), pyruvate, 1-deoxy-d-xylulose 5-phosphate (DXP), MEP, 4-(cytidine 5′-diphospho)-2-C-methyl-D-erythritol (CDP-ME), 2-phospho-4-(cytidine 5′-diphospho)-2-C-methyl-D-erythritol (CDP-MEP), 2-C-methyl-D-erythritol-2,4-cyclodiphosphate (MEcPP), and 1-hydroxy-2-methyl-2-butenyl 4-diphosphate (HMBPP). The enzymes involved in the MEP pathway are 1-deoxy-d-xylulose-5-phosphate synthase (DXS), 1-deoxy-d-xylulose-5-phosphate reductoisomerase (DXR), 2-C-methyl-D-erythritol 4-phosphate cytidylyltransferase (MCT), 4-diphosphocyt-idyl-2-C-methyl-D-erythritol kinase (CMK), 2-C-methyl-D-erythritol 2,4-cyclodi-phosphate synthase (MDS), 4-hydroxy-3-methylbut-2-enyl-diphosphate synthase (HDS), and 4-hydroxy-3-methylbut-2-enyl diphosphate reductase (HDR)
